Organism: Pseudomonas aeruginosa PAO1
Location: Cytoplasmic
General function: transport, phosphoenolpyruvate-dependent sugar phosphotransferase system
Specific function: transporter activity, protein-N(PI)-phosphohistidine-sugar phosphotransferase activity

Protein: nitrogen regulatory IIA protein component A; probable phosphotransferase enzyme II (ptsN, PA4464)